The intracellular mechanism of GnIH and its receptor (GPR147) that control male aggressive behavior by regulating the activity of aromatase and neuroestrogen synthesis in the brain
Contribution of GnIH Research to the Progress of Reproductive Neuroendocrinology. Kazuyoshi Tsutsui, et al. Front Endocrinol (Lausanne). 2015;6:179. PMC4655308, F3

Model of the intracellular mechanism of GnIH and its receptor (GPR147) that control male aggressive behavior by regulating the activity of aromatase and neuroestrogen synthesis in the brain. GPR147 is expressed in aromatase immunoreactive cells in the brain. GPR147 is coupled to Gαi protein that inhibits the activity of adenylate cyclase (AC) and decreases cAMP production and the activity of protein kinase A (PKA). Inhibition of AC/cAMP/PKA pathway may decrease phosphorylated aromatase and increase dephosphorylated aromatase. 17β-Estradiol (E2) synthesized from testosterone (T) by aromatase in the brain especially in the preoptic area (POA) regulates male aggression. The administration of GnIH activates aromatase by decreasing phosphorylated aromatase and stimulates neuroestrogen synthesis in the brain. GnIH may inhibit aggressive behavior by directly activating aromatase and increasing neuroestrogen synthesis in the brain beyond its optimum concentration for the expression of aggressive behavior. Partially adapted from Ubuka and Tsutsui ().

Automatic matches of the figure's words to Homo sapiens gene names (unchecked): ADCY5, ADCY9, ADCY3, ADCY8, PRKAR2A, PRKAR2B, ADCY6, PRKAR1B, ADCY1, ADCY2, ADCY4, ADCY7, PRKACB, ADCY10, CYP19A1, PRKACA, PRKAR1A, PRKACG, NPFFR1
